Ortholog: ninjurin
KEGG ortholog K28236
Symbol: NINJ

Genes in model organisms
  Homo sapiens (human): NINJ1, NINJ2
  Drosophila melanogaster (fruit fly): NijB, NijC, NijA
  Rattus norvegicus (rat): Ninj1, Ninj2
